Juvenile hormone receptor agonism leading to male offspring induction associated population decline
Adverse outcome pathway 201, AOP-Wiki. Short name: JHR agonism leading to population decline

Abstract:
Endocrine disruption (ED) associated with environmental sex determination (ESD) and reproduction effects has been frequently reported in various ecotoxicologcail studies with crustaceans, such as daphniids (reviewed in (LeBlanc and Medlock, 2015)). Daphniids normally go through parthenogenic reproduction cycles in which only female offspring are produced. When under environmental stress (e.g. chemical exposure, short length of daylight, food shortage and high population density), a switch of reproductive strategy from asexual to sexual reproduction occurs and male offspring are produced. As an indicator of ED, the induction of male offspring is used as an important endpoint in daphnia toxicity tests. It has been widely recognized that analogs of the crustacean juvenile hormone (JH), methyl farnesoate (MF) are able to bind and activate the crustacean JH receptor, methoprene tolerant (Met), thus inducing the putative sex determination genes, doublesex genes, and causing male offspring formation. The induction of male neonates is usually associated with reduced fecundity and population decline as adverse ED effects. The existing evidences from different studies currently support the causal relationships between the biological events occurred in daphniids after exposure to JH analogs and subsequently form an adverse outcome pathway (AOP) as proposed herein.

Events in order:
1. Molecular initiating event: Activation, Juvenile hormone receptor [molecular level]
2. Key event: Induction, Doublesex1 gene [molecular level]
3. Key event: Induction, Male reproductive tract [organ level]
4. Adverse outcome: Alteration, Food-web structures [population level]
5. Adverse outcome: Increased, Male offspring [population level]
6. Adverse outcome: Decline, Population [population level]

Causal links:
- Activation, Juvenile hormone receptor -> Induction, Doublesex1 gene (adjacent)
- Induction, Doublesex1 gene -> Induction, Male reproductive tract (adjacent)
- Induction, Male reproductive tract -> Increased, Male offspring (adjacent)
- Increased, Male offspring -> Decline, Population (adjacent)
- Decline, Population -> Alteration, Food-web structures (non-adjacent)

Prototypical stressors: fenoxycarb (CAS 72490-01-8); DIOFENOLAN (CAS 63837-33-2); pyriproxyfen (CAS 95737-68-1); (7S)-Hydroprene (CAS 65733-18-8); kinoprene (CAS 42588-37-4)

Taxa (evidence): Daphnia magna, Daphnia pulex
Life stages: Adults
Sex: Female

Domain of applicability:
Life Stage Applicability This AOP applies to: juvenile (<24h old) exposed to the MF analogs during a chronic (>14d) exposure (Abe et al., 2014a); and sex-mature adult (>10d old) exposed to MF analogs in the middle of a reproduction cycle for at least three days (Abe et al., 2014a).
Taxonomic Applicability This AOP can be potentially applied to other crustacean species and insects. The ligand binding domain of Met is considered to be conserved across different daphnia species and insects (Miyakawa et al., 2013). The juvenile hormone III (methyl farnesoate) signaling pathway to exert hormonal actions are thought to be similar between daphnids and insects with only two amino acids being different, which enhances the responsiveness of the Met receptor to various juvenile hormone III analogs (Miyakawa et al., 2013).
Sex Applicability
This AOP applies to females.
Elaborate on the domains of applicability listed in the summary section above. Specifically, provide the literature supporting, or excluding, certain domains.

Essentiality of the key events:
Molecular Initiating Event Summary
The support for essentiality for MiE is considered to be strong. It has been shown that MF and the MF analog pyriproxyfen activated the cloned Daphnia pulex Met when expressed with the mosquito SRC ortholog (LeBlanc et al., 2013). A two-hybrid in vitro screening bioassay has been developed using transfected Chinese hamster ovary (CHO) cells containing the transcriptional activity of Met/SRC for screening of Met activation by MF analogs (Miyakawa et al., 2013). The application of this screening assay by different studies supported that chemical with MF activities, including MF, juvenile hormone III, fenoxycarb (Miyakawa et al., 2013) and diofenolan (Abe et al., 2015a) were able to activate the Met receptor and initiate downstream transcriptional regulation in a concentration-dependent manner. Evidences generated from this screening assay quantitatively demonstrated the causal relationship between chemical exposure and transcriptional activation of Met.
Key Event Summary
The dsx1 gene has shown to be highly responsible for the regulation of male traits development in the embryos of D. magna after exposure to the MF analog fenoxycarb (Kato et al., 2011). The same study has also shown that lack of dsx1 gene expression in male embryos of D. magna resulted in all female phenotypes. A high number of studies have quantitatively assessed the effects of MF-like chemicals on the induction of male offspring in daphnids (Abe et al., 2015b; Abe et al., 2014b; Ginjupalli and Baldwin, 2013; Kim et al., 2011; Lampert et al., 2012; Matsumoto et al., 2008; Oda et al., 2007; Oda et al., 2005; Olmstead and LeBlanc, 2001a, 2003; Olmstead and LeBlanc, 2001b; Tatarazako et al., 2003; Wang et al., 2005). These studies strongly support the induction of male offspring as a results of MF-related ED effects. Therefore, it is evident that the support for essentiality of Met receptor activation by MF analogs leading to the induction of dsx1, male traits and male offspring is strong.
Provide an overall assessment of the essentiality for the key events in the AOP. Support calls for individual key events can be included in the molecular initiating event, key event, and adverse outcome tables above.

Weight of evidence:
Summary Table
The overall weight of evidence (WoE) for this AOP is considered to be moderate. The WoE for each individual KER is summarized in the overview table above. The MiE of Met receptor activation leading to the induction of dsx1 gene is considered to be strong. It has been demonstrated in insects such as Drosophila that the direct target gene following the MF receptor activation was the sex lethal gene (sxl) (Zhang et al., 2014). The sxl protein as an RNA splicing factor then leads to the expression of the transformer (TRA) gene and protein to regulate the doublesex (dsx) genes (Kopp, 2012). However, studies have shown that the tra gene was not involved in the sex determination in daphnids (Kato et al., 2010). Therefore, intermediate targets between the Met receptor activation and the induction of dsx genes still need to be found. Nevertheless, the dsx1 gene has shown to be highly responsible for the regulation of male traits development in the embryos of D. magna after exposure to the MF analog fenoxycarb (Kato et al., 2011). The same study has also shown that lack of dsx1 gene expression in male embryos of D. magna resulted in all female phenotypes. Therefore, it is evident that the support for essentiality of Met receptor activation by MF analogs leading to the induction of dsx1 and male traits formation is strong. The induction of dsx1 genes and male traits development leading to the induction of male offspring is considered to be strong. A study by (Miyakawa et al., 2013) reported good correlation between the EC50s of male offspring induction and EC50s of Met receptor activation for MF-like chemicals, including MF, fenoxycarb, JH III and pyriproxyfen. The induction of male offspring leading to reduction of fecundity is considered to be moderate. A number of studies have shown that the reduction of fecundity often occurred with the increased male:female ratio of offspring in daphnia after exposure to MF analogs (Abe et al., 2015b; Abe et al., 2014b; Ginjupalli and Baldwin, 2013; Kim et al., 2011; Lampert et al., 2012; Matsumoto et al., 2008; Oda et al., 2007; Oda et al., 2005; Olmstead and LeBlanc, 2001a, 2003; Olmstead and LeBlanc, 2001b; Tatarazako et al., 2003; Wang et al., 2005). Although the underlying mechanism and quantitative causal relationship between male formation and reduced reproduction has not been well-characterized, these evidences support the hypothesis that reduction of fecundity may be caused by disrupted sex determination pathway. The reduction of fecundity and induction of male offspring leading to the decline of population size is considered to be weak. Although lack of direct experimental evidences, it may be deduced that the most efficient way of reproduction, parthenogenesis is disrupted, thus the population size in the next generations may decrease. The decline of population size leading to the disturbance of food-web structure is considered to be weak. Although lack of experimental evidences, it may deduced that the food-web structure may be disrupted due to the decline of daphnia population.
Provide an overall summary of the weight of evidence based on the evaluations of the individual linkages from the Key Event Relationship pages.

Quantitative considerations:
Summary Table
The mechanistic evidences between the MiE of Met activation and induction of dsx1 gene have been clearly shown by various studies. However, the concentration-response relationship still needs to be obtained. A combination of the two-hybrid screening assay and quantitative real-time reverse transcriptase polymerase chain reaction (qPCR) would greatly facilitate the quantification of this KER. So this KER is considered to be moderate in terms of quantitative considerations. Demonstrations of the KER between the induction of dsx1 gene and male traits formation in the embryos using a combination of qPCR and in situ hybridization have been clearly provided (Kato et al., 2010). However, concentration-response relationship for this KER has not been well determined. So this KER is considered to be moderate in terms of quantitative considerations. The mechanism underlying the induction of male offspring leading to fecundity reduction has not been well characterized, and not quantitative assessment has been performed. So this KER is considered to be weak in terms of quantitative considerations. Linkages between the fecundity reduction, population decline and food-web disturbance have not been well studied. So these KERs are considered to be weak in terms of quantitative considerations.
Provide an overall discussion of the quantitative information available for this AOP. Support calls for the individual relationships can be included in the Key Event Relationship table above.

References:
Abe, R., Toyota, K., Miyakawa, H., Watanabe, H., Oka, T., Miyagawa, S., Nishide, H., Uchiyama, I., Tollefsen, K.E., Iguchi, T., Tatarazako, N., 2014. Diofenolan induces male offspring production through binding to the juvenile hormone receptor in Daphnia magna. Aquatic toxicology 159C, 44-51.
Abe, R., Watanabe, H., Yamamuro, M., Iguchi, T., Tatarazako, N., 2014b. Establishment of a short-term, in vivo screening method for detecting chemicals with juvenile hormone activity using adult Daphnia magna. Journal of applied toxicology : JAT.
Ginjupalli, G.K., Baldwin, W.S., 2013. The time- and age-dependent effects of the juvenile hormone analog pesticide, pyriproxyfen on Daphnia magna reproduction. Chemosphere 92, 1260-1266. Kato, Y., Kobayashi, K., Oda, S., Tatarazako, N., Watanabe, H., Iguchi, T., 2010. Sequence divergence and expression of a transformer gene in the branchiopod crustacean, Daphnia magna. Genomics 95, 160-165.
Kato, Y., Kobayashi, K., Watanabe, H., Iguchi, T., 2011. Environmental sex determination in the branchiopod crustacean Daphnia magna: deep conservation of a Doublesex gene in the sex-determining pathway. PLoS genetics 7, e1001345.
Kim, J., Kim, Y., Lee, S., Kwak, K., Chung, W.J., Choi, K., 2011. Determination of mRNA expression of DMRT93B, vitellogenin, and cuticle 12 in Daphnia magna and their biomarker potential for endocrine disruption. Ecotoxicology 20, 1741-1748.
Kopp, A., 2012. Dmrt genes in the development and evolution of sexual dimorphism. Trends Genet 28, 175-184.
Lampert, W., Lampert, K.P., Larsson, P., 2012. Induction of male production in clones of Daphnia pulex by the juvenoid hormone methyl farnesoate under short photoperiod. Comparative biochemistry and physiology. Toxicology & pharmacology : CBP 156, 130-133.
LeBlanc, G.A., Medlock, E.K., 2015. Males on demand: the environmental-neuro-endocrine control of male sex determination in daphnids. FEBS J 282, 4080-4093.
LeBlanc, G.A., Wang, Y.H., Holmes, C.N., Kwon, G., Medlock, E.K., 2013. A transgenerational endocrine signaling pathway in Crustacea. PloS one 8, e61715.
Matsumoto, T., Ikuno, E., Itoi, S., Sugita, H., 2008. Chemical sensitivity of the male daphnid, Daphnia magna, induced by exposure to juvenile hormone and its analogs. Chemosphere 72, 451-456.
Miyakawa, H., Toyota, K., Hirakawa, I., Ogino, Y., Miyagawa, S., Oda, S., Tatarazako, N., Miura, T., Colbourne, J.K., Iguchi, T., 2013. A mutation in the receptor Methoprene-tolerant alters juvenile hormone response in insects and crustaceans. Nature communications 4, 1856.
Oda, S., Tatarazako, N., Dorgerloh, M., Johnson, R.D., Ole Kusk, K., Leverett, D., Marchini, S., Nakari, T., Williams, T., Iguchi, T., 2007. Strain difference in sensitivity to 3,4-dichloroaniline and insect growth regulator, fenoxycarb, in Daphnia magna. Ecotoxicology and environmental safety 67, 399-405.
Oda, S., Tatarazako, N., Watanabe, H., Morita, M., Iguchi, T., 2005. Production of male neonates in Daphnia magna (Cladocera, Crustacea) exposed to juvenile hormones and their analogs. Chemosphere 61, 1168-1174.
Olmstead, A.W., LeBlanc, G.A., 2001a. Temporal and quantitative changes in sexual reproductive cycling of the cladoceran Daphnia magna by a juvenile hormone analog. The Journal of experimental zoology 290, 148-155.
Olmstead, A.W., LeBlanc, G.A., 2003. Insecticidal juvenile hormone analogs stimulate the production of male offspring in the crustacean Daphnia magna. Environmental health perspectives 111, 919-924.
Olmstead, A.W., LeBlanc, G.L., 2001b. Low exposure concentration effects of methoprene on endocrine-regulated processes in the crustacean Daphnia magna. Toxicological sciences : an official journal of the Society of Toxicology 62, 268-273.
Tatarazako, N., Oda, S., Watanabe, H., Morita, M., Iguchi, T., 2003. Juvenile hormone agonists affect the occurrence of male Daphnia. Chemosphere 53, 827-833.
Wang, H.Y., Olmstead, A.W., Li, H., Leblanc, G.A., 2005. The screening of chemicals for juvenoid-related endocrine activity using the water flea Daphnia magna. Aquatic toxicology 74, 193-204.
Zhang, Z., Klein, J., Nei, M., 2014. Evolution of the sex-lethal gene in insects and origin of the sex-determination system in Drosophila. Journal of molecular evolution 78, 50-65.